Curated chemical-gene interactions, Comparative Toxicogenomics Database
Organism: Mus musculus

The compound results in decreased activity of protein:
- Tnf (PMID 20438634)

Compound: 5,3'-dihydroxy-3,6,7,8,4'-pentamethoxyflavone (MeSH C094782)
